Cyclic AMP-responsive element-binding protein 3-like protein 1 (gene CREB3L1, UniProt Q96BA8, HMDBP08119, locus 11p11.2); also called OASIS, Old astrocyte specifically-induced substance, Processed cyclic AMP-responsive element-binding protein 3-like protein 1, cAMP-responsive element-binding protein 3-like protein 1

Organism: Homo sapiens
Location: Processed cyclic AMP-responsive element- binding protein 3-like protein 1:Nucleus
General function: Involved in sequence-specific DNA binding transcription factor activity
Specific function: Transcription factor that acts during endoplasmic reticulum stress by activating unfolded protein response target genes. Specifically involved in ER-stress response in astrocytes in the central nervous system (By similartity). May play a role in gliosis. In vitro, binds to box-B element, cAMP response element (CRE) and CRE-like sequences, and activates transcription through box-B element but not through CRE
Domains: bZIP_1 (PF00170)

Associated metabolites:
Cyclic AMP

Gene Ontology:
Component: intracellular membrane-bounded organelle; membrane-bounded organelle; organelle; nucleus
Function: sequence-specific dna binding transcription factor activity; sequence-specific dna binding; protein dimerization activity; dna binding; nucleic acid binding; binding; protein binding
Process: biological regulation; regulation of transcription, dna-dependent; regulation of biological process; regulation of metabolic process; regulation of macromolecule metabolic process; regulation of gene expression; regulation of transcription

References:
PMID 14702039, PMID 15489334, PMID 12054625, PMID 16417584